Relations between molecules in a Homo sapiens pathway from NCI Pathway Interaction Database.
These relations were computed from reaction records, so a cited paper may support only one of the underlying steps.

- Ca ++ affects MAPK1, MAPK3 [PMID 1330321, 7898932, 7992057, 8223433, 8226933, 8248196 and 72 more].
- Each of prostaglandin I2, prostaglandin D2 affects PRKACA [PMID 10827090, 11389883, 17548511].
- GTP affects MAPK1, MAPK3 [PMID 1330321, 7898932, 7992057, 8223433, 8226933, 8248196 and 68 more].
- sphingosine 1-phosphate affects MAPK1, MAPK3 [PMID 1330321, 7898932, 7992057, 8223433, 8226933, 8248196 and 71 more].
- CSF2 changes the state of MAPK1, MAPK3 [PMID 1330321, 7898932, 7992057, 8223433, 8226933, 8248196 and 69 more].
- HRAS changes the state of RACK1, RASA1 [PMID 15752734, 16997272].
- NF1 changes the state of PRKACA [PMID 10827090, 11389883, 17548511].
- PRKCD changes the state of CASP3 [PMID 9765224, 9989825, 10936186, 12672908, 14505808, 14673001 and 40 more].
- RACK1 changes the state of RASA1, SDC2 [PMID 15752734].
- RHOA changes the state of EZR, SDC2 [PMID 10704377, 12860416]; MAPK1, MAPK3 [PMID 1330321, 7898932, 7992057, 8223433, 8226933, 8248196 and 70 more].
- SDC2 changes the state of CASP3 [PMID 9765224, 14673001, 15470142, 15936998, 16440330, 16890224]; PRKACA [PMID 10827090, 11389883, 17548511].
- TGFB1 changes the state of MAPK1, MAPK3 [PMID 1330321, 7898932, 7992057, 8223433, 8226933, 8248196 and 68 more].
- Each of CSF2, RHOA, TGFB1 controls phosphorylation of MAPK1, MAPK3 [PMID 1330321, 7898932, 7992057, 8223433, 8226933, 8248196 and 68 more].
- EPHB2 controls phosphorylation of SDC2 [PMID 11580899, 16198615].
- HRAS controls phosphorylation of SDC2 [PMID 15752734, 16997272].
- PRRT2 controls phosphorylation of MAPK1, MAPK3 [PMID 1330321, 7898932, 7992057, 8223433, 8226933, 8248196 and 68 more]; SDC2 [PMID 8528141, 9244383, 12507425].
- RACK1 controls phosphorylation of SRC [PMID 15752734].
- SDC2 controls phosphorylation of MAPK1, MAPK3 [PMID 1330321, 7898932, 7992057, 8223433, 8226933, 8248196 and 68 more]; MAPK8 [PMID 15936998].
- MAPK8 controls expression of BAX [PMID 15936998, 24680927, 28185768].
- Found in complexes with one another: ITGA2, ITGB1, LAMA1, SDC2 [PMID 3546305, 8387021, 9281592, 10397731, 12297042, 14681455 and 1 more].
- Found in complexes with one another: ITGA2, ITGB1, LAMA3, SDC2.
- Found in complexes with one another: CASK, EPB41, SDC2.
- Found in complexes with one another: CAV2, HRAS, SDC2.
- Found in complexes with one another: FGFR2, FGFR3, SDC2 [PMID 15689573].
- Found in complexes with one another: RASA1, SDC2, SRC.
- Found in complexes with one another: CSF2, SDC2.
- Found in complexes with one another: CXCL8, SDC2.
- Found in complexes with one another: EZR, SDC2.
- Found in complexes with one another: FN1, SDC2.
- Found in complexes with one another: KNG1, SDC2.
- Found in complexes with one another: MMP2, SDC2.
- Found in complexes with one another: NF1, SDC2.
- Found in complexes with one another: PRKCD, SDC2.
- Found in complexes with one another: RACK1, SDC2.
- Found in complexes with one another: SDC2, SDCBP.
- Found in complexes with one another: SDC2, TGFB1.
- Found in complexes with one another: SDC2, TNFRSF13B.
- Found in complexes with one another: SDC2, TRAPPC4.
- Found in complexes with one another: FGF23, FGFR3 [PMID 15689573].
- Found in complexes with one another: FGF19, FGFR4 [PMID 15689573, 17627937].

Genes (38): BAX, CASK, CASP3, CAV2, CSF2, CXCL8, EPB41, EPHB2, EZR, FGF19, FGF23, FGFR2, FGFR3, FGFR4, FN1, HRAS, ITGA2, ITGB1, KNG1, LAMA1, LAMA3, MAPK1, MAPK3, MAPK8, MMP2, NF1, PRKACA, PRKCD, PRRT2, RACK1, RASA1, RHOA, SDC2, SDCBP, SRC, TGFB1, TNFRSF13B, TRAPPC4
Small molecules (5): Ca ++; GTP; prostaglandin D2; prostaglandin I2; sphingosine 1-phosphate

Pathway: Syndecan-2-mediated signaling events